A drug

## Properties
* Formula: C8H11Cl2N3O2
* Exact mass: 251.0228
* Mol weight: 252.09

## Efficacy
* Antineoplastic, Alkylating agent

## Targets
* DNA

## Class
* Antineoplastic
* DG01677  Alkylating agent
* DG01678  Nitrogen mustard analog

Name of this drug: Uracil mustard (USAN)
KEGG drug D06265
Also called: Uramustine (INN)

## Classification
* Anatomical Therapeutic Chemical (ATC) classification > L ANTINEOPLASTIC AND IMMUNOMODULATING AGENTS > L01 ANTINEOPLASTIC AGENTS > L01A ALKYLATING AGENTS > L01AD Nitrosoureas > L01AD08 Uramustine
* Drug groups > Antineoplastic > DG01677  Alkylating agent > DG01678  Nitrogen mustard analog

## Comment
* Same as: C11686
* ATC code: L01AD08

## Cross-references
* CAS: 66-75-1
* PubChem: 47207923
* ChEBI: 9884
* LigandBox: D06265
* J-GLOBAL: J2.362K
